L-methionine biosynthesis via de novo pathway in Burkholderia lata (strain ATCC 17760 / DSM 23089 / LMG 22485 / NCIMB 9086 / R18194 / 383)

Class: Amino-acid biosynthesis

Sub-pathway: L-methionine from L-homocysteine (MetE route)
Step 1 of 1: 5-methyltetrahydropteroyltriglutamate--homocysteine methyltransferase, gene metE (Bcep18194_B0362), UniProt Q39AN3, EC 2.1.1.14
  5-methyltetrahydropteroyltri-L-glutamate + L-homocysteine = tetrahydropteroyltri-L-glutamate + L-methionine [RHEA:21196]
  Cofactors: Zn(2+)
  Evidence for the pathway: by sequence model

Sub-pathway: O-succinyl-L-homoserine from L-homoserine
Step 1 of 1: Homoserine O-succinyltransferase, gene metXS (Bcep18194_A6450), UniProt Q39BX2, EC 2.3.1.46
  L-homoserine + succinyl-CoA = O-succinyl-L-homoserine + CoA [RHEA:22008]
  Location: Cytoplasm
  Function: Transfers a succinyl group from succinyl-CoA to L-homoserine, forming succinyl-L-homoserine.
  Evidence for the pathway: by sequence model
